Organism: Citrus natsudaidai (Natsudaidai orange) (Japanese summer orange)

Member: Caffeoyl-CoA O-methyltransferase, UniProt Q9SLP8, EC 2.1.1.104
  (E)-caffeoyl-CoA + S-adenosyl-L-methionine = (E)-feruloyl-CoA + S-adenosyl-L-homocysteine + H(+) [RHEA:16925]
  Cofactors: a divalent metal cation
  Function: Methylates caffeoyl-CoA to feruloyl-CoA and 5-hydroxyferuloyl-CoA to sinapoyl-CoA. Plays a role in the synthesis of feruloylated polysaccharides. Involved in the reinforcement of the plant cell wall. Also involved in the responding to wounding or pathogen challenge by the increased formation of cell wall-bound ferulic acid polymers.

Pathway: phenylpropanoid biosynthesis (aromatic compound metabolism) in Citrus natsudaidai (Natsudaidai orange) (Japanese summer orange).
